TTTY8 (Homo sapiens): relations recorded in Comparative Toxicogenomics Database
Gene-to-gene relations here were derived automatically, often by joining two papers through a shared chemical. They need not mean that one gene acts on the other.

TTTY8 is affected by CGP 52608 [PMID 28238834]; aflatoxin B1 [PMID 27153756]; benzo[a]pyrene [PMID 27901495]; formaldehyde [PMID 27664576]; rotenone [PMID 29955902].
TTTY8 is in a complex with RORA.